RTF1 (Rtf1, Paf1/RNA polymerase II complex component, homolog (S. cerevisiae))
Signalling relations curated in SPIKE. Organism: Homo sapiens.

Upstream: ATR regulates (effect not stated) RTF1 by phosphorylation. Stokes et al (Comb Lab) [Stokes 2007, PMID 18077418]
Interacts with: ARRB1 (IP) [PMID 17353931]